hid-2 (WB:WBGene00001845)
GO-CAM causal activity model. Organism: Caenorhabditis elegans.

Annotated activities:
- WBGene00001845 acts causally upstream of or within response to heat [PMID 14504222]
- WBGene00001845 acts causally upstream of or within dauer larval development [PMID 14504222]